A tailoring enzyme of natural product biosynthesis.

Organism: Lechevalieria aerocolonigenes
Cluster: rebeccamycin (MIBiG BGC0000821)
Cofactors: Heme, Fe

Reaction 1: oxidation. Oxidative cyclization of chromopyrrolic acid.
  O=C(O)c1[nH]c(C(=O)O)c(-c2c[nH]c3c(Cl)cccc23)c1-c1c[nH]c2c(Cl)cccc12 => O=C(O)c1[nH]c(C(=O)O)c2c1c1c3cccc(Cl)c3[nH]c1c1[nH]c3c(Cl)cccc3c12 [intermediate]
  reaction SMARTS: [#8:1]=[#6:2](-[#6:4]1:[#6:21](-[#6:22]2:[#6:31]3:[#6:25](:[#6:26](:[#6:28]:[#6:29]:[#6:30]:3)-[Cl:27]):[#7:24]:[#6:23]:2):[#6:10](-[#6:11]2:[#6:20]3:[#6:14](:[#6:15](:[#6:17]:[#6:18]:[#6:19]:3)-[Cl:16]):[#7:13]:[#6:12]:2):[#6:6](-[#6:7](-[#8:9])=[#8:8]):[#7:5]:1)-[#8:3]>>[#8:8]=[#6:7](-[#6:6]1:[#6:10]2:[#6:11]3:[#6:12](:[#6:23]4:[#6:22](:[#6:21]:2:[#6:4](-[#6:2](-[#8:3])=[#8:1]):[#7:5]:1):[#6:31]1:[#6:25](:[#6:26](:[#6:28]:[#6:29]:[#6:30]:1)-[Cl:27]):[#7:24]:4):[#7:13]:[#6:14]1:[#6:20]:3:[#6:19]:[#6:18]:[#6:17]:[#6:15]:1-[Cl:16])-[#8:9]
  evidence: Heterologous expression; doi:10.1021/ja9003365

References: doi:10.1021/ja9003365

The enzyme is RebP, Cytochrome P450 (MITE MITE0000066; uniprot Q8KIC8, genpept BAC10677.1).